Flavonoid (anthocyanin) biosynthesis pathway
Exploring Metabolomics to Innovate Management Approaches for Fall Armyworm (Spodoptera frugiperda [J.E. Smith]) Infestation in Maize (Zea mays L.). Jayasaravanan Desika, et al. Plants (Basel). 2024 Sep;13(17). PMC11397220, F5

Flavonoid (anthocyanin) biosynthesis pathway. Anthocyanins are a type of flavonoid with specific properties that contribute to plant defense. PAL, phenylalanine ammonia lyase; C4H, cinnamate 4-hydroxylase; 4CL, 4-coumarate: CoA ligase; CHS, chalcone synthase; CHI, chalcone isomerase; F3H, flavanone 3-hydroxylase; F3′M, flavonoid 3′-monooxygenase; FLS, flavonol synthase; DFR, dihydroflavonol 4-reductase; ANS, anthocyanidin synthase; BAN, banyuls; UGT, UDP-glucosyl transferase 78D3. (Source: KEGG)

Text mining of the figure suggests these Homo sapiens genes: PAM, LRIT1, SHCBP1, LYST, SLC35A2, UGT1A, UGT1A1, UGT1A2P, UGT1A3, UGT1A4, UGT1A5, UGT1A6, UGT1A7, UGT1A8, UGT1A9, UGT1A10, UGT1A11P, UGT1A12P, UGT1A13P, UGT2A1, UGT2A2, UGT2A3, UGT2B4, UGT2B7, UGT2B10, UGT2B11, UGT2B15, UGT2B17, UGT2B24P, UGT2B25P, UGT2B26P, UGT2B27P, UGT2B28, UGT2B29P, UGT3A1, UGT3A2, UGT8
